OMDM-1 cpd
Mus musculus, Comparative Toxicogenomics Database, MeSH C474344

Interactions in context:
- [OMDM-1 cpd co-treated with anandamide] inhibits the reaction [Lipopolysaccharides results in increased secretion of IL12B protein] (PMID 15748152)
- OMDM-1 cpd inhibits the reaction [Lipopolysaccharides results in increased secretion of IL12B protein] (PMID 15748152)
- OMDM-1 cpd inhibits the reaction [Lipopolysaccharides results in increased secretion of IL1B protein] (PMID 15748152)
- [Rimonabant co-treated with SR 144528] inhibits the reaction [OMDM-1 cpd inhibits the reaction [Lipopolysaccharides results in increased secretion of IL1B protein]] (PMID 15748152)
- Rimonabant inhibits the reaction [OMDM-1 cpd inhibits the reaction [Lipopolysaccharides results in increased secretion of IL1B protein]] (PMID 15748152)
- SR 144528 inhibits the reaction [OMDM-1 cpd inhibits the reaction [Lipopolysaccharides results in increased secretion of IL1B protein]] (PMID 15748152)
- OMDM-1 cpd inhibits the reaction [Lipopolysaccharides results in increased expression of NOS2 protein] (PMID 15748152)
- [Rimonabant co-treated with SR 144528] inhibits the reaction [OMDM-1 cpd inhibits the reaction [Lipopolysaccharides results in increased expression of NOS2 protein]] (PMID 15748152)
